An enzyme class
Reactions measured:
- NADP+ + Glycerol <-> H+ + NADPH + D-Glyceraldehyde
- NADP+ + trans-1,2-Dihydrobenzene-1,2-diol <-> H+ + NADPH + Catechol
- NADP+ + sn-Glycerol 3-phosphate <-> Glycerone phosphate + H+ + NADPH
- NADP+ + Glycerol <-> H+ + NADPH + Dihydroxyacetone
- NADP+ + 1,2-Propanediol <-> H+ + NADPH + L-Lactaldehyde
- NADP+ + 5alpha-Androstane-3alpha-ol-17-one <-> H+ + NADPH + 5alpha-Androstane-3,17-dione
- H+ + NADPH + Methylglyoxal <-> NADP+ + Hydroxyacetone
- NADP+ + 1-Indanole <-> Unknown + H+ + NADPH
- NADP+ + Acenaphthen-1-ol <-> H+ + NADPH + 1-Acenaphthenone
- NADP+ + Benzene dihydrodiol <-> H+ + NADPH + Catechol
- H+ + NADPH + m-Nitrobenzaldehyde <-> NADP+ + m-Nitrobenzyl alcohol
- H+ + NADPH + Pyridine-3-aldehyde <-> NADP+ + 3-Pyridinemethanol
- NADP+ + 1,2-Dihydronaphthalene-1,2-diol <-> H+ + NADPH + Naphthalene-1,2-diol
- H+ + NADPH + 9,10-Phenanthroquinone <-> NADP+ + Phenanthrene-9,10-diol
- H+ + NADPH + Phenylglyoxal <-> Unknown + NADP+
- H+ + NADPH + 5alpha-Androstane-17beta-ol-3-one <-> NADP+ + 5alpha-Androstane-3alpha,17beta-diol
- H+ + NADPH + 1-Phenyl-1,2-propanedione <-> Unknown + NADP+
- H+ + NADPH + 2,3-Hexanedione <-> Unknown + NADP+
- H+ + NADPH + Acetoin <-> NADP+ + 2,3-Butanediol
- H+ + NADPH + Phenylglyoxal <-> NADP+ + 2-Hydroxyacetophenone
- H+ + NADPH + L-Glyceraldehyde <-> NADP+ + Glycerol
- H+ + NADPH + D-Lactaldehyde <-> NADP+ + 1,2-Propanediol
- H+ + NADPH + Glyceraldehyde 3-phosphate <-> NADP+ + sn-Glycerol 3-phosphate
- NADP+ + 5alpha-Androstane-17beta-ol-3-one <-> H+ + NADPH + 5alpha-Androstane-3,17-dione
- 2 H+ + 2 NADPH + 2,3-Pentanedione <-> 2 NADP+ + 2,3-Pentanediol
- 2 H+ + 2 NADPH + Dimethylglyoxal <-> 2 NADP+ + 2,3-Butanediol
- 2 H+ + 2 NADPH + Camphorquinone <-> 2 NADP+ + 1,7,7-trimethylbicyclo[2.2.1]heptane-2,3-diol
- H+ + NADPH + Chloral hydrate <-> Unknown + NADP+
- 2 H+ + 2 NADPH + Acenaphthenequinone <-> 2 NADP+ + Acenaphthene-1,2-diol
- NADP+ + (1R,2R)-trans-Cyclohexane-1,2-diol <-> H+ + NADPH + 2-Hydroxycyclohexan-1-one
- NADP+ + (1S,2S)-1,2-Dihydroxynaphthalene-1,2-diol <-> H+ + NADPH + Naphthalene-1,2-diol
- H+ + NADPH + Ethyl pyruvate <-> NADP+ + Ethyl lactate
- H+ + NADPH + 2,3-Heptanedione <-> Unknown + NADP+
- H+ + NADPH + Methyl pyruvate <-> NADP+ + Methyl lactate
- H+ + NADPH + 3-Deoxyglucosone <-> Unknown + NADP+
- NADP+ + L-Xylose <-> H+ + NADPH + L-Xylono-1,4-lactone
- NADP+ + D-Ribose <-> H+ + NADPH + D-Ribono-1,4-lactone
- NADP+ + D-Arabinose <-> H+ + NADPH + D-Arabinono-1,4-lactone
- NADP+ + L-Arabinose <-> H+ + NADPH + L-Arabino-1,5-lactone
- NADP+ + 2-Deoxy-D-glucose <-> H+ + NADPH + 2-Deoxy-D-glucono-1,5-lactone
- NADP+ + D-Glucose <-> H+ + NADPH + D-Glucono-1,5-lactone
- NADP+ + D-Galactose <-> H+ + NADPH + D-Galactono-1,5-lactone
- H+ + NADPH + 3-Deoxyglucosone <-> NADP+ + 3-Deoxy-D-glucosone
- H+ + NADPH + p-Nitrobenzaldehyde <-> NADP+ + p-Nitrobenzyl alcohol
- NADP+ + (S)-Indan-1-ol <-> H+ + NADPH + Indanone
- NADP+ + 1,2,3,4-Tetrahydronaphth-1-ol <-> H+ + NADPH + alpha-Tetralone
- H+ + NADPH + 20alpha-Hydroxy-5beta-pregnan-3-one <-> NADP+ + Pregnanediol
- H+ + NADPH + Prostaglandin D2 <-> NADP+ + 9alpha,11beta-Prostaglandin F2
- NADP+ + Benzene dihydrodiol <-> H+ + NADPH + 2-Hydroxycyclohexa-3,5-diene-1-one

EC 1.3.1.20, trans-1,2-dihydrobenzene-1,2-diol dehydrogenase (SABIO-RK enzyme)
Other names: trans-1,2-dihydrobenzene-1,2-diol:NADP+ oxidoreductase; dihydrodiol dehydrogenase
Class: Oxidoreductases > Acting on the CH-CH group of donors > With NAD(+) or NADP(+) as acceptor